DGCR6 (DiGeorge syndrome critical region gene 6)
Signalling relations curated in SPIKE. Organism: Homo sapiens.

Upstream: MYC activates (+) DGCR6 by transcription regulation. MYC putative target genes [Zeller 2006, PMID 17093053]